ATP-dependent RNA/DNA helicase DHX9
KEGG ortholog K13184
Symbol: DHX9
EC: 5.6.2.6, 5.6.2.4

Diseases
- Autosomal dominant intellectual developmental disorder (H00773)

Functional classification
- KEGG Orthology (KO) > Brite Hierarchies > Protein families: genetic information processing > Spliceosome
- KEGG Orthology (KO) > Brite Hierarchies > Protein families: genetic information processing > Translation factors
- Enzymes > 5. Isomerases > 5.6  Isomerases altering macromolecular conformation > 5.6.2  Enzymes altering nucleic acid conformation > 5.6.2.4  DNA 3'-5' helicase
- Enzymes > 5. Isomerases > 5.6  Isomerases altering macromolecular conformation > 5.6.2  Enzymes altering nucleic acid conformation > 5.6.2.6  RNA 3'-5' helicase
- Spliceosome > Other splicing related proteins > Spliceosome associated proteins (SAPs) > RNA helicase-like proteins
- Translation factors > Eukaryotic type > Initiation factors > Initiation associated factors

Genes in model organisms
- Homo sapiens (human): DHX9
- Mus musculus (house mouse): Dhx9
- Drosophila melanogaster (fruit fly): mle
- Caenorhabditis elegans (nematode): rha-1
- Rattus norvegicus (rat): Dhx9
- Danio rerio (zebrafish): dhx9

Cross-references
- GO: 0033679 0034458 0043138

References
- Sadler AJ et al. An antiviral response directed by PKR phosphorylation of the RNA helicase A. PLoS Pathog 5:e1000311 (2009) PMID:19229320
- Zhang S and Grosse F. Domain structure of human nuclear DNA helicase II (RNA helicase A). J Biol Chem 272:11487-94 (1997) PMID:9111062
